Ortholog: maleylpyruvate isomerase
KEGG ortholog K01801
Symbol: nagL
EC: 5.2.1.4

Reactions catalysed
Maleylpyruvate <=> 3-Fumarylpyruvate (R03868)

Pathways
Tyrosine metabolism (map00350)
Metabolic pathways (map01100)
Microbial metabolism in diverse environments (map01120)

Functional classification
Enzymes > 5. Isomerases > 5.2  cis-trans-Isomerases > 5.2.1  cis-trans Isomerases (only sub-subclass identified to date) > 5.2.1.4  maleylpyruvate isomerase

Cross-references
COG: COG0625
GO: 0050077

References
Zhou NY et al. nag genes of Ralstonia (formerly Pseudomonas) sp. strain U2 encoding enzymes for gentisate catabolism. J Bacteriol 183:700-8 (2001) doi:10.1128/JB.183.2.700-708.2001
